Foxm1: innate immunity interactions
Curated in InnateDB. Organism: Mus musculus.

Foxm1 physically associates with Nfatc3 (physical association). chromatin immunoprecipitation assay, heart, PMID 17366632